HutC regulon
Vibrio cholerae O1 biovar eltor str. N16961, RegPrecise 3

Biological process: Histidine utilization
Effector: cis-Urocanic acid
Regulator family: GntR/Others
Regulator locus tag: VC1206
Regulog: HutC - Vibrionales
Regulator type: Transcription factor
Regulation mode: repressor
Size: 5 genes in 2 operons
Method: comparative genomics reconstruction; positions are relative to the first gene's start codon

Regulated operons:
Operon hutI-hutG2-hutU-hutH
  Site: TTATTTGTATATACATTTGA at -45 (score 5.4)
  hutI (VC1205): Imidazolonepropionase (EC 3.5.2.7)
  hutG2 (VC1204): Formiminoglutamase (EC 3.5.3.8)
  hutU (VC1203): Urocanate hydratase (EC 4.2.1.49)
  hutH (VC1202): Histidine ammonia-lyase (EC 4.3.1.3)
Operon hutC
  Site: TGATTTGTCTATGCAAATGA at -40 (score 4.1)
  hutC (VC1206): Histidine utilization repressor, GntR family
